Caption: Schematic representation of the major pathways of ganglioside biosynthesis. The monosialoganglioside GM3, derived from lactosylceramide, is the common precursor for both ‘a’ and ‘b’ pathway gangliosides. Each ganglioside species consists of a ceramide backbone (CER), and a carbohydrate chain (Glc, glucose; Gal, galactose; GalNAc, N-acetylgalactosamine) containing one or more sialic acid (SA) residues. ‘a’ and ‘b’ pathway gangliosides downstream of GD1b/GM1a synthase were designated complex ‘a’ (CaG) and complex ‘b’ (CbG) gangliosides, respectively. Parallel steps in both pathways are catalysed by the same glycosyltransferases of the Golgi apparatus: GD3 synthase (α-2,8-sialyltransferase), GM2/GD2 synthase (β-1,4-N-acetylgalactosaminyltransferase); GD1b/GM1a synthase (β-1,3-galactosyltransferase); GT1b/GD1a synthase (β-2,3-sialyltransferase); GQ1b/GT1a synthase (α-2,8-sialyltransferase). Adapted from []. The letter refers to the number of sialic acids present in the glycan motif (M, mono-; D, di-; T, tri-; Q, quad-).
Paper: Immunology in the clinic review series; focus on cancer: glycolipids as targets for tumour immunotherapy. L G Durrant, et al. Clin Exp Immunol. 2012 Feb;167(2):206-215. PMC3278686, F2
Pathway figure: Schematic representation of the major pathways of ganglioside biosynthesis
